Pralnacasan (USAN/INN)
KEGG drug D08978

Properties
Formula: C26H29N5O7
Exact mass: 523.2067
Mol weight: 523.54

Efficacy
Antirheumatic, Caspase 1 inhibitor

Targets
CASP1

Pathways of the targets
NOD-like receptor signaling pathway (hsa04621)
Cytosolic DNA-sensing pathway (hsa04623)

Classification
Target-based classification of drugs > Peptidases and inhibitors > Cysteine peptidases > Caspase family > CASP1

Comment
Treatment of rheumatoid arthritis
interleukin-1 beta converting enzyme (also known as caspase-1) inhibitor

Cross-references
CAS: 192755-52-5
PubChem: 96025661
LigandBox: D08978
